Galnt3 (MGI:MGI:894695)
Organism: Mus musculus
Type: Gene Ontology causal activity model

Annotated activities:
- Galnt3 acts causally upstream of or within protein O-linked glycosylation (input Fgf23) [mutant phenotype: PMID 19213845]
- Galnt3 acts causally upstream of or within spermatogenesis (occurs in seminiferous tubule) [mutant phenotype: PMID 19213845]